Peptidoglycan biosynthesis in Streptococcus pyogenes

Class: Cell wall biogenesis

Member: UDP-N-acetylmuramoylalanine--D-glutamate ligase, gene murD, UniProt P0C0D7, EC 6.3.2.9
  UDP-N-acetyl-alpha-D-muramoyl-L-alanine + D-glutamate + ATP = UDP-N-acetyl-alpha-D-muramoyl-L-alanyl-D-glutamate + ADP + phosphate + H(+) [RHEA:16429] PMID:9524242
  Location: Cytoplasm
  Function: Cell wall formation. Catalyzes the addition of glutamate to the nucleotide precursor UDP-N-acetylmuramoyl-L-alanine (UMA).
